Organism: Pseudomonas aeruginosa PAO1
Location: Cytoplasmic Membrane
General function: lipopolysaccharide core region biosynthetic process
Specific function: lipopolysaccharide glucosyltransferase I activity, transferase activity, transferring glycosyl groups

Protein: 1,2-glucosyltransferase WapB (wapB, PA1014)